# 2-Hydroxy-2,27-secorifampicin
KEGG compound C22649

Reactions
  Rifampicin + NADH + Oxygen + H+ <=> 2-Hydroxy-2,27-secorifampicin + NAD+ + H2O (R11151, EC 1.14.13.211)
  Rifampicin + NADPH + Oxygen + H+ <=> 2-Hydroxy-2,27-secorifampicin + NADP+ + H2O (R11152, EC 1.14.13.211)
